Intracellular hyperglycemia results in increased production of mitochondrial ROS
Crosstalk Between Oxidative Stress and Endoplasmic Reticulum (ER) Stress in Endothelial Dysfunction and Aberrant Angiogenesis Associated With Diabetes: A Focus on the Protective Roles of Heme Oxygenase (HO)-1. Hatem Maamoun, et al. Front Physiol. 2019;10:70. PMC6378556, FIGURE 1

Intracellular hyperglycemia results in increased production of mitochondrial ROS. ROS cause DNA damage releasing PARP-1 which inhibits G3PDH. This results in the accumulation of upstream glycolytic intermediates. Other pathways are activated as a result of the accumulation of glycolytic intermediates upstream of G3P which have detrimental effects on the cell; these pathways are; (1) Polyol pathway which depletes the cell of its antioxidant GSH system due to scavenging of NADPH, thereby augmenting ROS production, (2) Methylglyoxal which is a precursor to AGEs/RAGEs which activate pro-inflammatory and pro-oxidant molecules, (3) DAG/PKC which impairs insulin signaling and eNOS activity, activates pro-inflammatory and pro-oxidant molecules, (4) Hexosamine pathway with the resultant activation of pro-inflammatory molecules, inhibition of eNOS at the Akt activation site and activation of TGF-β with increase in ROS. All these pathways increase ROS in a positive feedback loop. AGEs, advanced glycation end products; DAG, diacylglycerol; eNOS, endothelial NO synthase; G3PDH, Glyceraldehyde 3-phosphate dehydrogenase; GSH, Glutathione; ICAM-1, intracellular adhesion molecule-I; IL-6, interleukin 6; NAD, nicotinamide adenine dinucleotide; NADP, NAD phosphate; NF-κB, nuclear factor kappa B; NO, nitric oxide; PARP-1, poly ADP ribose polymerase 1; PKC, protein kinase C; RAGE, AGEs receptor; ROS, reactive oxygen species; TGF-β, transforming growth factor β; TNF-α, tumor necrosis factor α; VCAM-1, vascular cell adhesion molecule 1. The symbol means inhibition.

Text mining of the figure suggests these Homo sapiens genes: RELA, PRKD3, REL, PRKCA, RELB, PRKCZ, PRKCB, PRKCQ, CYBB, NOX1, PRKCI, NCF4, DUOX2, NOS3, NCF2, NCF1, CYBA, NFKB2, IL6, TIPARP, TGFB1, TGFB2, NFKB1, RAC1, NOX5, PRKCG, PRKCH, NOX3, DUOX1, PRKCE, NOX4, TGFB3, PRKCD, VCAM1, TNF
